HutC regulon
Shewanella halifaxensis HAW-EB4, RegPrecise 3

Biological process: Histidine utilization
Effector: cis-Urocanic acid
Regulator family: GntR/Others
Regulator locus tag: Shal_0072
Regulog: HutC - Shewanellaceae
Regulator type: Transcription factor
Regulation mode: repressor
Size: 4 genes in 2 operons
Method: comparative genomics reconstruction; positions are relative to the first gene's start codon

Regulated operons:
Operon hutC-hutU-hutH
  Sites: CCGCTTGTATTTACTTGTAT at -96 (score 5); TTACTTGTATATACAAGCTA at -86 (score 6.1)
  hutC (Shal_0072): Histidine utilization repressor, GntR family
  hutU (Shal_0073): Urocanate hydratase (EC 4.2.1.49)
  hutH (Shal_0074): Histidine ammonia-lyase (EC 4.3.1.3)
Operon hutI
  Sites: TAGCTTGTATATACAAGTAA at -109 (score 6.5); ATACAAGTAAATACAAGCGG at -99 (score 4.1)
  hutI (Shal_0071): Imidazolonepropionase (EC 3.5.2.7)
